MNXR202589: reaction in the MetaNetX namespace

Reaction: diphosphate (MNXM11) + (1R,4R,5S)-acoradiene (MNXM37439) = (2E,6E)-farnesyl diphosphate (MNXM1363833)
Mass and charge balanced.

The same reaction in each source database:
- Rhea 77071: (2E,6E)-farnesyl diphosphate = (1R,4R,5S)-acoradiene + diphosphate
